Rimantadine
Macaca mulatta, Comparative Toxicogenomics Database, MeSH D012299

Effects on cell and tissue processes:
- Rimantadine results in decreased viral life cycle, in Kidney, Cell Line (PMID 15288617)
